Cryptochrome-1 (gene CRY, UniProt O77059, HMDBP12800); also called DmCRY1, dcry, Blue light photoreceptor

Organism: Drosophila melanogaster
Specific function: Blue light-dependent regulator that is the input of the circadian feedback loop. Has no photolyase activity for cyclobutane pyrimidine dimers or 6-4 photoproducts. Regulation of expression by light suggests a role in photoreception for locomotor activity rhythms. Functions, together with per, as a transcriptional repressor required for the oscillation of peripheral circadian clocks and for the correct specification of clock cells. Genes directly activated by the transcription factors Clock (Clk) and cycle (cyc) are repressed by cry. Necessary for light-dependent magnetosensitivity, an intact circadian system is not required for the magnetoreception mechanism to operate. Required for both the naive and trained responses to magnetic field, consistent with the notion that cry is in the input pathway of magnetic sensing.
Domains: DNA_photolyase (PF00875), FAD_binding_7 (PF03441)

Associated metabolites:
Cyclobutane

Gene Ontology:
Biological process: regulation of circadian rhythm; entrainment of circadian clock by photoperiod; locomotor rhythm; regulation of circadian sleep/wake cycle, sleep; cellular response to light stimulus; UV-A, blue light phototransduction; response to magnetism; response to blue light; protein-chromophore linkage; magnetoreception; gravitaxis; detection of light stimulus involved in magnetoreception; circadian behavior; blue light signaling pathway; circadian rhythm; negative regulation of transcription, DNA-dependent; response to light stimulus; phototransduction; circadian regulation of gene expression; entrainment of circadian clock
Cellular component: perinuclear region of cytoplasm; cytoplasm; nucleoplasm; nucleus; cytosol
Molecular function: photoreceptor activity; flavin adenine dinucleotide binding; blue light photoreceptor activity; FAD binding; DNA binding; G-protein coupled photoreceptor activity

References:
PMID 10731132, PMID 12537572, PMID 9845369, PMID 10063806, PMID 12537569, PMID 10233998, PMID 10417378, PMID 11448767, PMID 15258584, PMID 16527739, PMID 18641630, PMID 18597555, PMID 26569474, PMID 23746849, PMID 23518567